A model describing the neural circuitries by which the vSub may modulate DA neuron activity
Glutamatergic Afferents from the Hippocampus to the Nucleus Accumbens Regulate Activity of Ventral Tegmental Area Dopamine Neurons. Stan B. Floresco, et al. J Neurosci. 2001 Jul 1;21(13):4915-4922. PMC6762358, F5

A model describing the neural circuitries by which the vSub may modulate DA neuron activity. Stimulation of the vSub by infusions of NMDA activates glutamatergic afferents to the NAc. This in turn is proposed to inhibit the activity of neurons in the VP. As a result, there is a removal of tonic inhibition of neurons in the VTA. In this model, we propose that the VP–VTA projection provides sufficient inhibitory influence to hold a subpopulation of DA neurons in an inactive state. Thus, inhibition of VP firing would lead to an increase in the number of VTA DA neurons firing spontaneously. The question mark beside the VP to VTA path indicates that, although this pathway is known to be present in the rat, its involvement in this response remains speculative at the present time.
